Adenosylcobalamin biosynthesis in Methanococcus maripaludis (strain C7 / ATCC BAA-1331)

Class: Cofactor biosynthesis

Member: Cobalt transport protein CbiN, gene cbiN (MmarC7_0726), UniProt A6VH67
  Location: Cell membrane; Multi-pass membrane protein
  Function: Part of the energy-coupling factor (ECF) transporter complex CbiMNOQ involved in cobalt import.
  Evidence for the pathway: by sequence model
Member: Probable cobalamin biosynthesis protein CobD, gene cobD (MmarC7_0198), UniProt A6VFP2
  Location: Cell membrane; Multi-pass membrane protein
  Function: Converts cobyric acid to cobinamide by the addition of aminopropanol on the F carboxylic group.
  Evidence for the pathway: by sequence model
Member: Probable cobyric acid synthase, gene cobQ (MmarC7_0462), UniProt A6VGF5
  Function: Catalyzes amidations at positions B, D, E, and G on adenosylcobyrinic A,C-diamide. NH(2) groups are provided by glutamine, and one molecule of ATP is hydrogenolyzed for each amidation.
  Evidence for the pathway: by sequence model

Sub-pathway: cob(II)yrinate a,c-diamide from sirohydrochlorin (anaerobic route)
Step 6 of 10: Cobalt-precorrin-5B C(1)-methyltransferase, gene cbiD (MmarC7_0450), UniProt A6VGE3, EC 2.1.1.195
  Co-precorrin-5B + S-adenosyl-L-methionine = Co-precorrin-6A + S-adenosyl-L-homocysteine [RHEA:26285]
  Evidence for the pathway: by sequence model
Step 8 of 10: Probable cobalt-precorrin-6B C(15)-methyltransferase (decarboxylating), gene cbiT (MmarC7_0468), UniProt A6VGG1, EC 2.1.1.196
  Co-precorrin-6B + S-adenosyl-L-methionine = Co-precorrin-7 + S-adenosyl-L-homocysteine + CO2 [RHEA:36067]
  Evidence for the pathway: by sequence model
Step 10 of 10: Cobyrinate a,c-diamide synthase, gene cbiA (MmarC7_0722), UniProt A6VH63, EC 6.3.5.11, 6.3.5.12
  cob(II)yrinate + 2 L-glutamine + 2 ATP + 2 H2O = cob(II)yrinate a,c diamide + 2 L-glutamate + 2 ADP + 2 phosphate + 2 H(+) [RHEA:26289]
  Ni-sirohydrochlorin + 2 L-glutamine + 2 ATP + 2 H2O = Ni-sirohydrochlorin a,c-diamide + 2 L-glutamate + 2 ADP + 2 phosphate + 2 H(+) [RHEA:52896]
  Cofactors: Mg(2+)
  Evidence for the pathway: by sequence model
